Pathway figure: Molecular Convergence: AhR and Akt Pathways Driving Carcinogenesis
Paper: Indoxyl Sulfate in the Gut–Kidney Axis: Pathophysiology and Clinical Significance in CKD-Associated Colorectal Cancer. Hidehisa Shimizu, et al. Toxins (Basel). 2026 Feb;18(2). PMC12944506, F2
Automatic matches of the figure's words to Homo sapiens gene names (unchecked): KRAS, EGFR, AHR, CTNNB1, ARNT

Caption: Molecular Convergence: AhR and Akt Pathways Driving Carcinogenesis. Schematic representation of the signaling pathways activated by uremic toxins and microbial metabolites in colorectal cancer cells. (1) Systemic Pathway (Solid Red Arrows): Systemic Indoxyl Sulfate enters the cell via an unidentified surface transporter (functionally characterized as a probenecid-sensitive organic anion transporter [47]). Inside the cell, Indoxyl Sulfate activates the AhR Pathway and the Akt Pathway, both converging to upregulate c-Myc expression. Ct-OATP1B3 is depicted on the lysosomal membrane, serving as a cancer-specific biomarker rather than an entry gate [41]. (2) Local Pathway (Dashed Purple Arrows): We propose that F. nucleatum adherent to the tumor surface creates a local high-concentration indole environment. Due to its lipophilicity, indole may passively diffuse across the cell membrane and directly activate cytoplasmic AhR (Hypothetical Pathway). (3) Feedback & Therapy: The upregulation of c-Myc leads to EGFR overexpression. In KRAS-mutated tumors (e.g., HCT-116) where anti-EGFR therapy is ineffective, targeting upstream drivers with AhR inhibitors (e.g., BAY 2416964) or Akt inhibitors (e.g., MK2206) represents a potential therapeutic strategy
